YPL068C (SGD:S000005989)
GO-CAM causal activity model. Organism: Saccharomyces cerevisiae S288C.

Annotated activities:
- YPL068C has no recorded biological process [GO_REF:0000015]
- YPL068C has no recorded molecular function [GO_REF:0000015]
Other statements:
- YPL068C (located in nucleus) [PMID 14562095]